Pathway: tetrahydrofolate interconversion
Organism: Bacillus anthracis (strain CDC 684 / NRRL 3495)

Class: One-carbon metabolism

Member: Formate--tetrahydrofolate ligase, gene fhs (BAMEG_2484), UniProt C3LKJ6, EC 6.3.4.3
  (6S)-5,6,7,8-tetrahydrofolate + formate + ATP = (6R)-10-formyltetrahydrofolate + ADP + phosphate [RHEA:20221]
  Evidence for the pathway: by sequence model
Member: Bifunctional protein FolD, gene folD (BAMEG_4440), UniProt C3LJV5, EC 1.5.1.5, 3.5.4.9
  (6R)-5,10-methylene-5,6,7,8-tetrahydrofolate + NADP(+) = (6R)-5,10-methenyltetrahydrofolate + NADPH [RHEA:22812]
  (6R)-5,10-methenyltetrahydrofolate + H2O = (6R)-10-formyltetrahydrofolate + H(+) [RHEA:23700]
  Function: Catalyzes the oxidation of 5,10-methylenetetrahydrofolate to 5,10-methenyltetrahydrofolate and then the hydrolysis of 5,10-methenyltetrahydrofolate to 10-formyltetrahydrofolate.
  Evidence for the pathway: by sequence model
Member: Serine hydroxymethyltransferase, gene glyA (BAMEG_5605), UniProt C3LFJ0, EC 2.1.2.1
  (6R)-5,10-methylene-5,6,7,8-tetrahydrofolate + glycine + H2O = (6S)-5,6,7,8-tetrahydrofolate + L-serine [RHEA:15481]
  Cofactors: pyridoxal 5'-phosphate
  Location: Cytoplasm
  Evidence for the pathway: by sequence model
